MNXR145556: [acyl-carrier-protein] S-malonyltransferase

Reaction: malonyl-CoA (MNXM1106093) + a soluble [acyl-carrier protein] (MNXM740695) = CoA (MNXM727276) + a malonyl-[acp] (MNXM731939)
Mass and charge balanced.
EC numbers: 2.3.1.39 ([acyl-carrier-protein] S-malonyltransferase)

The same reaction in each source database:
- MetaCyc MALONYL-COA-ACP-TRANSACYL-RXN: malonyl-CoA + a soluble [acyl-carrier protein] => coenzyme A + a malonyl-[acp]
